iMM904: Biomass and maintenance functions
Organism: Saccharomyces cerevisiae S288C
2 reactions.

1. ATP maintenance requirement (ATPM), EC 3.6.1.5, 3.6.3.34, 3.6.3.20, 3.6.3.53, 3.6.3.8, 3.6.3.32, 3.6.4.12, 3.6.3.48, 3.6.3.40, 3.6.3.9, 3.6.3.23, 3.6.3.22, 3.6.3.54, 3.6.3.1, 3.6.1.8, 3.6.3.29, 3.6.3.17, 3.6.3.50, 3.6.3.39, 3.6.3.19, 3.6.3.4, 3.6.3.35, 3.6.3.16, 3.6.4.4, 3.6.3.37, 3.6.4.8, 3.6.3.31, 3.6.3.6, 3.6.4.5, 3.6.3.52, 3.6.3.2, 3.6.3.14, 3.6.3.51, 3.6.3.25, 3.6.3.38, 3.6.3.33, 3.6.3.43, 3.6.4.10, 3.6.4.13, 3.6.3.3, 3.6.3.10, 3.6.3.24, 3.6.3.44, 3.6.3.15, 3.6.3.5, 3.6.1.3, 3.6.1.15, 3.6.4.2, 3.6.4.3, 3.6.3.42, 3.6.3.11, 3.6.3.28, 3.6.3.30, 3.6.4.1, 3.6.4.11, 3.6.3.47, 3.6.4.6, 3.6.3.36, 3.6.3.21, 3.6.3.12, 3.6.3.18, 3.6.3.26, 3.6.3.27, 3.6.3.7, 3.6.4.9, 3.6.4.7, 3.6.3.46, 3.6.3.41, 3.6.3.49
   ATP + H2O -> ADP + H+ + Phosphate  (cytosol)
   Rhea 13066, 13065; KEGG R00086; MetaNetX MNXR96131

2. Biomass SC5 notrace (BIOMASS_SC5_notrace)
   1.1348 1 3 beta D Glucan + 0.4588 L-Alanine + 0.046 AMP + 0.1607 L-Arginine + 0.1017 L-Asparagine + 0.2975 L-Aspartate + 59.276 ATP + 0.0447 CMP + 0.0066 L-Cysteine + 0.0036 DAMP + 0.0024 DCMP + 0.0024 DGMP + 0.0036 DTMP + 0.0007 Ergosterol + 0.1054 L-Glutamine + 0.3018 L-Glutamate + 0.2904 Glycine + 0.5185 Glycogen + 0.046 GMP + 59.276 H2O + 0.0663 L-Histidine + 0.1927 L-Isoleucine + 0.2964 L-Leucine + 0.2862 L-Lysine + 0.8079 Mannan + 0.0507 L-Methionine + 6e-06 Phosphatidate yeast specific + 6e-05 Phosphatidylcholine yeast specific + 4.5e-05 Phosphatidylethanolamine yeast specific + 0.1339 L-Phenylalanine + 0.1647 L-Proline + 1.7e-05 Phosphatidylserine yeast specific + 5.3e-05 Phosphatidyl 1D myo inositol yeast specific + 0.00099 Riboflavin + 0.1854 L-Serine + 0.02 Sulfate + 0.1914 L-Threonine + 0.0234 Trehalose + 6.6e-05 Triglyceride yeast specific + 0.0284 L-Tryptophan + 0.102 L-Tyrosine + 0.0599 UMP + 0.2646 L-Valine + 0.0015 Zymosterol -> 59.276 ADP + 58.7 H+ + 59.305 Phosphate  (cytosol)
   MetaNetX MNXR96303